Ligand: Fn1
Organism: Mus musculus
Protein name: Fibronectin

Receptors in cell-cell communication lists:
Cd44 (CD44 antigen): listed by Baccin 2020, Cain 2020, CellChatDB v2, CellTalkDB, ConnectomeDB2025, LIANA mouse consensus, NicheNet v1, Skelly 2018; FN1 signalling; ecm-receptor; KEGG: mmu04512; inferred from the human pair; ecm ligand; curators' verdict: correct; PMID 9145328, 1730778
Tshr (Thyrotropin receptor): listed by Baccin 2020, Cain 2020, ConnectomeDB2025, Ding 2016, LIANA mouse consensus, NicheNet v1, OmniPath ligrecextra, Skelly 2018; inferred from the human pair; predicted; ecm ligand; curators' verdict: not expressed; PMID 11981027
Itga5 (Integrin alpha-5): listed by Cain 2020, CellTalkDB, ConnectomeDB2025, Ding 2016, NicheNet v1, OmniPath ligrecextra, Skelly 2018; inferred from the human pair; stimulation; PMID 29274284, 36812915, 9211865, 1694173, 1532572, 16457822, 22451694, 9117344, 33961781, 11801679, 11423542, 10772816, 7681433, 19738201, 6325925, 23154389, 26456826, 27033701, 24658351, 25237190, 20643357, 18480047, 17158881, 17015452, 33962943
Sdc2 (Syndecan-2): listed by Baccin 2020, Cain 2020, ConnectomeDB2025, LIANA mouse consensus, NicheNet v1, OmniPath ligrecextra, Skelly 2018; inferred from the human pair; stimulation; ecm ligand; curators' verdict: correct; PMID 10772816
Col13a1 (Collagen alpha-1(XIII) chain): listed by Baccin 2020, Cain 2020, CellTalkDB, ConnectomeDB2025, OmniPath ligrecextra, Skelly 2018; inferred from the human pair; ecm ligand; curators' verdict: correct; PMID 11956183
Itga2 (Integrin alpha-2): listed by Cain 2020, ConnectomeDB2025, LIANA mouse consensus, NicheNet v1, OmniPath ligrecextra, Skelly 2018; inferred from the human pair; stimulation; PMID 7688313
Itga2b (Integrin alpha-IIb): listed by Cain 2020, CellTalkDB, ConnectomeDB2025, NicheNet v1, OmniPath ligrecextra, Skelly 2018; inferred from the human pair; stimulation; PMID 8663002, 15031111, 26631735
Itga3 (Integrin alpha-3): listed by Cain 2020, CellTalkDB, ConnectomeDB2025, NicheNet v1, OmniPath ligrecextra, Skelly 2018; inferred from the human pair; stimulation; PMID 9733622, 26318455
Itgb1 (Integrin beta-1): listed by Cain 2020, CellTalkDB, ConnectomeDB2025, NicheNet v1, OmniPath ligrecextra, Skelly 2018; inferred from the human pair; stimulation; PMID 25830530, 18599809, 26318455, 33962943, 36812915, 9842903, 8120056, 7688313, 1694173, 7626807, 22451694, 6284125, 9117344, 1532572, 10772816, 7681433, 19738201, 6325925, 26456826, 27033701, 11010812, 24658351, 25237190, 18480047, 17158881, 21985969, 17015452
Itgb6 (Integrin beta-6): listed by Cain 2020, ConnectomeDB2025, Ding 2016, NicheNet v1, OmniPath ligrecextra, Skelly 2018; inferred from the human pair; stimulation; PMID 1532572, 17015452, 1694173, 24658351, 18480047, 17158881, 9117344, 27033701
Itgb7 (Integrin beta-7): listed by Cain 2020, CellTalkDB, ConnectomeDB2025, NicheNet v1, OmniPath ligrecextra, Skelly 2018; inferred from the human pair; stimulation; PMID 15225631, 1372909
Mag (Myelin-associated glycoprotein): listed by Baccin 2020, ConnectomeDB2025, LIANA mouse consensus, NicheNet v1, OmniPath ligrecextra, Skelly 2018; predicted; ecm ligand; curators' verdict: correct; PMID 11423128
Tnfrsf11b (Tumor necrosis factor receptor superfamily member 11B): listed by Baccin 2020, Cain 2020, LIANA mouse consensus, NicheNet v1, OmniPath ligrecextra, Skelly 2018; predicted; ecm ligand; curators' verdict: correct; PMID 15799029
Cd79a (B-cell antigen receptor complex-associated protein alpha chain): listed by Cain 2020, CellTalkDB, LIANA mouse consensus, OmniPath ligrecextra, Skelly 2018; PMID 2016522, 32196115, 18243143
Itga8 (Integrin alpha-8): listed by Cain 2020, ConnectomeDB2025, NicheNet v1, OmniPath ligrecextra, Skelly 2018; inferred from the human pair; stimulation; PMID 7559467, 7626807
Itga9 (Integrin alpha-9): listed by Cain 2020, ConnectomeDB2025, LIANA mouse consensus, OmniPath ligrecextra, Skelly 2018; inferred from the human pair; stimulation; PMID 11839764
Itgav (Integrin alpha-V): listed by Cain 2020, ConnectomeDB2025, NicheNet v1, OmniPath ligrecextra, Skelly 2018; inferred from the human pair; stimulation; PMID 15031111, 1693626, 18599809, 33141174, 24658351, 17015452, 1694173, 19738201, 23154389, 31964886, 18480047, 17158881, 9117344, 27033701, 1532572
Itgb3 (Integrin beta-3): listed by Cain 2020, ConnectomeDB2025, NicheNet v1, OmniPath ligrecextra, Skelly 2018; stimulation; PMID 15031111, 26631735, 28092265, 1694173, 8663002, 11423542, 9117344, 1532572, 27033701, 24658351, 11478883, 18480047, 17158881, 17015452, 31964886
Itgb8 (Integrin beta-8): listed by Cain 2020, ConnectomeDB2025, NicheNet v1, OmniPath ligrecextra, Skelly 2018; inferred from the human pair; stimulation; PMID 7542940, 24658351, 9117344, 17158881, 27033701
Nt5e (5'-nucleotidase): listed by Baccin 2020, Cain 2020, LIANA mouse consensus, OmniPath ligrecextra, Skelly 2018; ecm ligand; curators' verdict: correct; PMID 9361795, 10470109
Plaur (Urokinase plasminogen activator surface receptor): listed by Baccin 2020, Cain 2020, LIANA mouse consensus, OmniPath ligrecextra, Skelly 2018; ecm ligand; curators' verdict: incorrect; PMID 2413022
C5ar1 (C5a anaphylatoxin chemotactic receptor 1): listed by Cain 2020, LIANA mouse consensus, OmniPath ligrecextra, Skelly 2018; PMID 32196115
Flt4 (Vascular endothelial growth factor receptor 3): listed by Cain 2020, LIANA mouse consensus, OmniPath ligrecextra, Skelly 2018; stimulation; PMID 15389531
Il17rc (Interleukin-17 receptor C): listed by Cain 2020, LIANA mouse consensus, OmniPath ligrecextra, Skelly 2018; PMID 32196115
Itga4 (Integrin alpha-4): listed by Cain 2020, ConnectomeDB2025, NicheNet v1, Skelly 2018; inferred from the human pair; PMID 9117345
Itga6 (Integrin alpha-6): listed by Cain 2020, LIANA mouse consensus, OmniPath ligrecextra, Skelly 2018; stimulation; PMID 32196115
Sdc1 (Syndecan-1): listed by CellChatDB v2, LIANA mouse consensus, NicheNet v1, OmniPath ligrecextra; FN1 signalling; ecm-receptor; KEGG: mmu04512; stimulation; PMID 1969657
Tmprss6 (Transmembrane protease serine 6): listed by Baccin 2020, Cain 2020, OmniPath ligrecextra, Skelly 2018; ecm ligand; curators' verdict: not expressed; PMID 12149247
Itga2b+Itgb3: listed by Baccin 2020, CellChatDB v2, LIANA mouse consensus; FN1 signalling; ecm-receptor; KEGG: mmu04512; ecm ligand; curators' verdict: correct; PMID 16988024
Itga4+Itgb1: listed by Baccin 2020, CellChatDB v2, LIANA mouse consensus; FN1 signalling; ecm-receptor; KEGG: mmu04512; ecm ligand; curators' verdict: correct; PMID 16988024
Itga4+Itgb7: listed by Baccin 2020, CellChatDB v2, LIANA mouse consensus; FN1 signalling; ecm-receptor; KEGG: mmu04512; ecm ligand; curators' verdict: correct; PMID 16988024
Itga5+Itgb1: listed by Baccin 2020, CellChatDB v2, LIANA mouse consensus; FN1 signalling; ecm-receptor; KEGG: mmu04512; ecm ligand; curators' verdict: correct; PMID 16988024
Itga8+Itgb1: listed by Baccin 2020, CellChatDB v2, LIANA mouse consensus; FN1 signalling; ecm-receptor; KEGG: mmu04512; ecm ligand; curators' verdict: correct; PMID 16988024
Itgav+Itgb1: listed by Baccin 2020, CellChatDB v2, LIANA mouse consensus; FN1 signalling; ecm-receptor; KEGG: mmu04512; ecm ligand; curators' verdict: correct; PMID 16988024
Itgav+Itgb3: listed by Baccin 2020, CellChatDB v2, LIANA mouse consensus; FN1 signalling; ecm-receptor; KEGG: mmu04512; ecm ligand; curators' verdict: correct; PMID 16988024
Itgav+Itgb6: listed by Baccin 2020, CellChatDB v2, LIANA mouse consensus; FN1 signalling; ecm-receptor; KEGG: mmu04512; ecm ligand; curators' verdict: correct; PMID 16988024
Robo4 (Roundabout homolog 4): listed by Cain 2020, LIANA mouse consensus, Skelly 2018
Sdc4 (Syndecan-4): listed by CellChatDB v2, ConnectomeDB2025, OmniPath ligrecextra; FN1 signalling; ecm-receptor; KEGG: mmu04512; inferred from the human pair; stimulation; PMID 11731446, 27235146, 23290138
Dpp4 (Dipeptidyl peptidase 4): listed by ConnectomeDB2025, LIANA mouse consensus; inferred from the human pair; PMID 12716896
Flrt2 (Leucine-rich repeat transmembrane protein FLRT2): listed by CellTalkDB, ConnectomeDB2025; PMID 24585683
Itga3+Itgb1: listed by CellChatDB v2, LIANA mouse consensus; FN1 signalling; ecm-receptor; KEGG: mmu04512
Itgav+Itgb8: listed by CellChatDB v2, LIANA mouse consensus; FN1 signalling; ecm-receptor; KEGG: mmu04512
A2APM2: listed by OmniPath ligrecextra; stimulation; PMID 1730778
Cd248 (Endosialin): listed by ConnectomeDB2025; inferred from the human pair; PMID 17986615
D3Z4M4: listed by OmniPath ligrecextra; PMID 1972721
Ddr1 (Epithelial discoidin domain-containing receptor 1): listed by NicheNet v1; predicted
Egfr (Epidermal growth factor receptor): listed by NicheNet v1; predicted
Igf2r (Cation-independent mannose-6-phosphate receptor): listed by NicheNet v1; predicted
Itgad+Itgb2: listed by Baccin 2020; ecm ligand; curators' verdict: correct; PMID 16988024
Itgb5 (Integrin beta-5): listed by NicheNet v1; predicted
Mtag2: listed by Cain 2020
Mtnr1a (Melatonin receptor type 1A): listed by NicheNet v1; predicted
Q792F9: listed by OmniPath ligrecextra; stimulation; PMID 9842903, 9117345, 11010812, 19738201
Rpsa (Small ribosomal subunit protein uS2): listed by NicheNet v1; predicted
Tfrc (Transferrin receptor protein 1): listed by NicheNet v1; predicted